Organism: Homo sapiens (part 1 of 3)

Steps (the source gives no order), 28 in all:

(1) Association of procollagen type XII
Equation: 3 Alpha-1(XII) chains -> C-linked procollagen type XII trimer
Takes place in: endoplasmic reticulum lumen
The propeptide C-terminal region is where the three alpha chains initially bind forming a trimeric non-helical procollagen. Alignment determines the composition of the trimer, brings the individual chains into the correct register and initiates formation of the triple helix at the C-terminus, which then proceeds to the N-terminus in a zipper-like fashion (Engel & Prockop 1991). Most early refolding studies were performed with collagen type III which contains a disulfide linkage at the C-terminus of its triple helix (Bächinger et al. 1978, Bruckner et al. 1978) that acts as a permanent linker even after removal of the non-collagenous domains.
Mutations within the C-propeptides further suggest that they are crucial for the correct interaction of the three polypeptide chains and for subsequent correct folding (refs. in Boudko et al. 2011).
Where:
  Alpha-1(XII) chains = any of 3x4Hyp-3Hyp-GalHyl-COL12A1, 3x4Hyp-3Hyp-5Hyl-COL12A1, 3x4Hyp-3Hyp-GlcGalHyl-COL12A1, 3x4Hyp-3Hyp-COL12A1, 3x4Hyp-GalHyl-COL12A1, 3x4Hyp-5Hyl-COL12A1, 3x4Hyp-GlcGalHyl-COL12A1, 3x4Hyp-COL12A1, GalHyl-COL12A1, 5Hyl-COL12A1, COL12A1, GlcGalHyl-COL12A1
  3x4Hyp-3Hyp-GalHyl-COL12A1: with 3 x (2S,4R)-4-hydroxyproline, (2S,3S)-3-hydroxyproline, O5-galactosyl-L-hydroxylysine
  3x4Hyp-3Hyp-5Hyl-COL12A1: with 3 x (2S,4R)-4-hydroxyproline, (2S,3S)-3-hydroxyproline, (2S,5R)-5-hydroxylysine
  3x4Hyp-3Hyp-GlcGalHyl-COL12A1: with 3 x (2S,4R)-4-hydroxyproline, (2S,3S)-3-hydroxyproline, O5-glucosylgalactosyl-L-hydroxylysine
  3x4Hyp-3Hyp-COL12A1: with 3 x (2S,4R)-4-hydroxyproline, (2S,3S)-3-hydroxyproline
  3x4Hyp-GalHyl-COL12A1: with 3 x (2S,4R)-4-hydroxyproline, O5-galactosyl-L-hydroxylysine
  3x4Hyp-5Hyl-COL12A1: with 3 x (2S,4R)-4-hydroxyproline, (2S,5R)-5-hydroxylysine
  3x4Hyp-GlcGalHyl-COL12A1: with 3 x (2S,4R)-4-hydroxyproline, O5-glucosylgalactosyl-L-hydroxylysine
  3x4Hyp-COL12A1: with 3 x (2S,4R)-4-hydroxyproline
  GalHyl-COL12A1: with O5-galactosyl-L-hydroxylysine
  5Hyl-COL12A1: with (2S,5R)-5-hydroxylysine
  GlcGalHyl-COL12A1: with O5-glucosylgalactosyl-L-hydroxylysine
  C-linked procollagen type XII trimer = complex of 3 Alpha-1(XII) chains
Evidence (PubMed): 1867713, 710450, 22001560, 710449, 171650
Follows, from another pathway: P4HB:4-Hyp collagen propeptides dissociates; Prolyl 3-hydroxylases:Fe2+:3,4-Hyp collagen propeptides dissociates; Lysyl hydroxylated collagen propeptides dissociate from Lysyl hydroxylases; COLGALT1,COLGALT2:Galactosyl-hydroxylysyl collagen propeptides dissociates; PLOD3:Fe2+ dimer:Galactosyl-hydroxylysyl collagen propeptides dissociates; PLOD3:Fe2+ dimer:Glucosyl-galactosyl-hydroxylysyl collagen propeptides dissociates
Leads on, in another pathway, to: Procollagen triple helix formation

(2) Association of procollagen type XVIII
Equation: 3 Collagen alpha-1(XVIII) chains -> C-linked procollagen type XVIII trimer
Takes place in: endoplasmic reticulum lumen
The C-terminal propeptide region is needed for the association of the three alpha chains into a trimeric non-helical procollagen. Alignment determines the composition of the trimer, brings the individual chains into the correct register and initiates formation of the triple helix at the C-terminus, which then proceeds to the N-terminus in a zipper-like fashion (Engel & Prockop 1991). Most early refolding studies were performed with collagen type III which contains a disulfide linkage at the C-terminus of its triple helix (Bächinger et al. 1978, Bruckner et al. 1978) that acts as a permanent linker even after removal of the non-collagenous domains.
Mutations within the C-propeptides further suggest that they are crucial for the correct interaction of the three polypeptide chains and for subsequent correct folding (refs. in Boudko et al. 2011).
Where:
  Collagen alpha-1(XVIII) chains = any of 3x4Hyp-3Hyp-GalHyl-COL18A1(24-1754), 3x4Hyp-3Hyp-5Hyl-COL18A1(24-1754), 3x4Hyp-3Hyp-GlcGalHyl-COL18A1(24-1754), 3x4Hyp-3Hyp-COL23A1, 3x4Hyp-GalHyl-COL18A1(24-1754), 3x4Hyp-5Hyl-COL18A1(24-1754), 3x4Hyp-GlcGalHyl-COL18A1(24-1754), 3x4Hyp-COL18A1(24-1754), GalHyl-COL18A1(24-1754), 5Hyl-COL18A1(24-1754), COL18A1(24-1754), GlcGalHyl-COL18A1(24-1754)
  3x4Hyp-3Hyp-GalHyl-COL18A1(24-1754): with 3 x (2S,4R)-4-hydroxyproline, (2S,3S)-3-hydroxyproline, O5-galactosyl-L-hydroxylysine
  3x4Hyp-3Hyp-5Hyl-COL18A1(24-1754): with 3 x (2S,4R)-4-hydroxyproline, (2S,3S)-3-hydroxyproline, (2S,5R)-5-hydroxylysine
  3x4Hyp-3Hyp-GlcGalHyl-COL18A1(24-1754): with 3 x (2S,4R)-4-hydroxyproline, (2S,3S)-3-hydroxyproline, O5-glucosylgalactosyl-L-hydroxylysine
  3x4Hyp-3Hyp-COL23A1: with 3 x (2S,4R)-4-hydroxyproline, (2S,3S)-3-hydroxyproline
  3x4Hyp-GalHyl-COL18A1(24-1754): with 3 x (2S,4R)-4-hydroxyproline, O5-galactosyl-L-hydroxylysine
  3x4Hyp-5Hyl-COL18A1(24-1754): with 3 x (2S,4R)-4-hydroxyproline, (2S,5R)-5-hydroxylysine
  3x4Hyp-GlcGalHyl-COL18A1(24-1754): with 3 x (2S,4R)-4-hydroxyproline, O5-glucosylgalactosyl-L-hydroxylysine
  3x4Hyp-COL18A1(24-1754): with 3 x (2S,4R)-4-hydroxyproline
  GalHyl-COL18A1(24-1754): with O5-galactosyl-L-hydroxylysine
  5Hyl-COL18A1(24-1754): with (2S,5R)-5-hydroxylysine
  GlcGalHyl-COL18A1(24-1754): with O5-glucosylgalactosyl-L-hydroxylysine
  C-linked procollagen type XVIII trimer = complex of 3 Collagen alpha-1(XVIII) chains
Evidence (PubMed): 1867713, 710450, 22001560, 710449, 171650
Follows, from another pathway: P4HB:4-Hyp collagen propeptides dissociates; Prolyl 3-hydroxylases:Fe2+:3,4-Hyp collagen propeptides dissociates; Lysyl hydroxylated collagen propeptides dissociate from Lysyl hydroxylases; COLGALT1,COLGALT2:Galactosyl-hydroxylysyl collagen propeptides dissociates; PLOD3:Fe2+ dimer:Galactosyl-hydroxylysyl collagen propeptides dissociates; PLOD3:Fe2+ dimer:Glucosyl-galactosyl-hydroxylysyl collagen propeptides dissociates
Leads on, in another pathway, to: Procollagen triple helix formation

(3) Association of procollagen type III
Equation: 3 Alpha-1(III) propeptides -> C-linked procollagen type III trimer
Takes place in: endoplasmic reticulum lumen
The C-terminal region of the propeptide is essential for the association of three alpha chains into a trimeric non-helical procollagen. Alignment determines the composition of the trimer, brings the individual chains into the correct register and initiates formation of the triple helix at the C-terminus, which then proceeds to the N-terminus in a zipper-like fashion (Engel & Prockop 1991). Most early refolding studies were performed with collagen type III which contains a disulfide linkage at the C-terminus of its triple helix (Bächinger et al. 1978, Bruckner et al. 1978) that acts as a permanent linker even after removal of the non-collagenous domains.
Mutations within the C-propeptides further suggest that they are crucial for the correct interaction of the three polypeptide chains and for subsequent correct folding (refs. in Boudko et al. 2011).
Where:
  Alpha-1(III) propeptides = any of 3x4Hyp-3Hyp-GalHyl-COL3A1(24-1466), 3x4Hyp-3Hyp-5Hyl-COL3A1(24-1466), 3x4Hyp-3Hyp-GlcGalHyl-COL3A1(24-1466), 3x4Hyp-3Hyp-COL3A1(24-1466), 3x4Hyp-GalHyl-COL3A1(24-1466), 3x4Hyp-5Hyl-COL3A1(24-1466), 3x4Hyp-GlcGalHyl-COL3A1(24-1466), 3x4Hyp-COL3A1(24-1466), GalHyl-COL3A1(24-1466), 5Hyl-COL3A1(24-1466), COL3A1(24-1466), GlcGalHyl-COL3A1(24-1466)
  3x4Hyp-3Hyp-GalHyl-COL3A1(24-1466): with 3 x (2S,4R)-4-hydroxyproline, (2S,3S)-3-hydroxyproline, O5-galactosyl-L-hydroxylysine
  3x4Hyp-3Hyp-5Hyl-COL3A1(24-1466): with 3 x (2S,4R)-4-hydroxyproline, (2S,3S)-3-hydroxyproline, (2S,5R)-5-hydroxylysine
  3x4Hyp-3Hyp-GlcGalHyl-COL3A1(24-1466): with 3 x (2S,4R)-4-hydroxyproline, (2S,3S)-3-hydroxyproline, O5-glucosylgalactosyl-L-hydroxylysine
  3x4Hyp-3Hyp-COL3A1(24-1466): with 3 x (2S,4R)-4-hydroxyproline, (2S,3S)-3-hydroxyproline
  3x4Hyp-GalHyl-COL3A1(24-1466): with 3 x (2S,4R)-4-hydroxyproline, O5-galactosyl-L-hydroxylysine
  3x4Hyp-5Hyl-COL3A1(24-1466): with 3 x (2S,4R)-4-hydroxyproline, (2S,5R)-5-hydroxylysine
  3x4Hyp-GlcGalHyl-COL3A1(24-1466): with 3 x (2S,4R)-4-hydroxyproline, O5-glucosylgalactosyl-L-hydroxylysine
  3x4Hyp-COL3A1(24-1466): with 3 x (2S,4R)-4-hydroxyproline
  GalHyl-COL3A1(24-1466): with O5-galactosyl-L-hydroxylysine
  5Hyl-COL3A1(24-1466): with (2S,5R)-5-hydroxylysine
  GlcGalHyl-COL3A1(24-1466): with O5-glucosylgalactosyl-L-hydroxylysine
  C-linked procollagen type III trimer = complex of 3 Alpha-1(III) propeptides
Evidence (PubMed): 1867713, 710450, 22001560, 710449, 171650
Follows, from another pathway: P4HB:4-Hyp collagen propeptides dissociates; Prolyl 3-hydroxylases:Fe2+:3,4-Hyp collagen propeptides dissociates; Lysyl hydroxylated collagen propeptides dissociate from Lysyl hydroxylases; COLGALT1,COLGALT2:Galactosyl-hydroxylysyl collagen propeptides dissociates; PLOD3:Fe2+ dimer:Galactosyl-hydroxylysyl collagen propeptides dissociates; PLOD3:Fe2+ dimer:Glucosyl-galactosyl-hydroxylysyl collagen propeptides dissociates
Leads on, in another pathway, to: Procollagen triple helix formation

(4) Association of procollagen type XI
Equation: Alpha-1(XI) propeptides + Alpha-1(II) propeptides + Alpha-2(XI) propeptides -> C-linked procollagen type XI trimer
Takes place in: endoplasmic reticulum lumen
The propeptide C-terminal region is needed for association of the three alpha chains into a trimeric non-helical procollagen. Alignment determines the composition of the trimer, brings the individual chains into the correct register and initiates formation of the triple helix at the C-terminus, which then proceeds to the N-terminus in a zipper-like fashion (Engel & Prockop 1991). Most early refolding studies were performed with collagen type III which contains a disulfide linkage at the C-terminus of its triple helix (Bächinger et al. 1978, Bruckner et al. 1978) that acts as a permanent linker even after removal of the non-collagenous domains.
Mutations within the C-propeptides further suggest that they are crucial for the correct interaction of the three polypeptide chains and for subsequent correct folding (refs. in Boudko et al. 2011).
Where:
  Alpha-1(XI) propeptides = any of 3x4Hyp-3Hyp-GalHyl-COL11A1(36-1806), 3x4Hyp-3Hyp-5Hyl-COL11A1(36-1806), 3x4Hyp-3Hyp-GlcGalHyl-COL11A1(36-1806), 3x4Hyp-3Hyp-COL11A1(36-1806), 3x4Hyp-GalHyl-COL11A1(36-1806), 3x4Hyp-5Hyl-COL11A1(36-1806), 3x4Hyp-GlcGalHyl-COL11A1(36-1806), 3x4Hyp-COL11A1(36-1806), GalHyl-COL11A1(36-1806), 5Hyl-COL11A1(36-1806), COL11A1(36-1806), GlcGalHyl-COL11A1(36-1806)
  3x4Hyp-3Hyp-GalHyl-COL11A1(36-1806): with 3 x (2S,4R)-4-hydroxyproline, (2S,3S)-3-hydroxyproline, O5-galactosyl-L-hydroxylysine
  3x4Hyp-3Hyp-5Hyl-COL11A1(36-1806): with 3 x (2S,4R)-4-hydroxyproline, (2S,3S)-3-hydroxyproline, (2S,5R)-5-hydroxylysine
  3x4Hyp-3Hyp-GlcGalHyl-COL11A1(36-1806): with 3 x (2S,4R)-4-hydroxyproline, (2S,3S)-3-hydroxyproline, O5-glucosylgalactosyl-L-hydroxylysine
  3x4Hyp-3Hyp-COL11A1(36-1806): with 3 x (2S,4R)-4-hydroxyproline, (2S,3S)-3-hydroxyproline
  3x4Hyp-GalHyl-COL11A1(36-1806): with 3 x (2S,4R)-4-hydroxyproline, O5-galactosyl-L-hydroxylysine
  3x4Hyp-5Hyl-COL11A1(36-1806): with 3 x (2S,4R)-4-hydroxyproline, (2S,5R)-5-hydroxylysine
  3x4Hyp-GlcGalHyl-COL11A1(36-1806): with 3 x (2S,4R)-4-hydroxyproline, O5-glucosylgalactosyl-L-hydroxylysine
  3x4Hyp-COL11A1(36-1806): with 3 x (2S,4R)-4-hydroxyproline
  GalHyl-COL11A1(36-1806): with O5-galactosyl-L-hydroxylysine
  5Hyl-COL11A1(36-1806): with (2S,5R)-5-hydroxylysine
  GlcGalHyl-COL11A1(36-1806): with O5-glucosylgalactosyl-L-hydroxylysine
  Alpha-1(II) propeptides = any of 3x4Hyp-3Hyp-GalHyl-COL2A1(26-1487), 3x4Hyp-3Hyp-5Hyl-COL2A1(26-1487), 3x4Hyp-3Hyp-GlcGalHyl-COL2A1(26-1487), 3x4Hyp-3Hyp-COL2A1(26-1487), 3x4Hyp-GalHyl-COL2A1(26-1487), 3x4Hyp-5Hyl-COL2A1(26-1487), 3x4Hyp-GlcGalHyl-COL2A1(26-1487), 3x4Hyp-COL2A1(26-1487), GalHyl-COL2A1(26-1487), 5Hyl-COL2A1(26-1487), COL2A1(26-1487), GlcGalHyl-COL2A1(26-1487)
  3x4Hyp-3Hyp-GalHyl-COL2A1(26-1487): with 3 x (2S,4R)-4-hydroxyproline, (2S,3S)-3-hydroxyproline, O5-galactosyl-L-hydroxylysine
  3x4Hyp-3Hyp-5Hyl-COL2A1(26-1487): with 3 x (2S,4R)-4-hydroxyproline, (2S,3S)-3-hydroxyproline, (2S,5R)-5-hydroxylysine
  3x4Hyp-3Hyp-GlcGalHyl-COL2A1(26-1487): with 3 x (2S,4R)-4-hydroxyproline, (2S,3S)-3-hydroxyproline, O5-glucosylgalactosyl-L-hydroxylysine
  3x4Hyp-3Hyp-COL2A1(26-1487): with 3 x (2S,4R)-4-hydroxyproline, (2S,3S)-3-hydroxyproline
  3x4Hyp-GalHyl-COL2A1(26-1487): with 3 x (2S,4R)-4-hydroxyproline, O5-galactosyl-L-hydroxylysine
  3x4Hyp-5Hyl-COL2A1(26-1487): with 3 x (2S,4R)-4-hydroxyproline, (2S,5R)-5-hydroxylysine
  3x4Hyp-GlcGalHyl-COL2A1(26-1487): with 3 x (2S,4R)-4-hydroxyproline, O5-glucosylgalactosyl-L-hydroxylysine
  3x4Hyp-COL2A1(26-1487): with 3 x (2S,4R)-4-hydroxyproline
  GalHyl-COL2A1(26-1487): with O5-galactosyl-L-hydroxylysine
  5Hyl-COL2A1(26-1487): with (2S,5R)-5-hydroxylysine
  GlcGalHyl-COL2A1(26-1487): with O5-glucosylgalactosyl-L-hydroxylysine
  Alpha-2(XI) propeptides = any of 3x4Hyp-3Hyp-GalHyl-COL11A2, 3x4Hyp-3Hyp-5Hyl-COL11A2, 3x4Hyp-3Hyp-GlcGalHyl-COL11A2, 3x4Hyp-3Hyp-COL11A2, 3x4Hyp-GalHyl-COL11A2, 3x4Hyp-5Hyl-COL11A2, 3x4Hyp-GlcGalHyl-COL11A2, GalHyl-COL11A2, 5Hyl-COL11A2, COL11A2(28-1736), GlcGalHyl-COL11A2, 3x4Hyp-COL11A2
  3x4Hyp-3Hyp-GalHyl-COL11A2: with 3 x (2S,4R)-4-hydroxyproline, (2S,3S)-3-hydroxyproline, O5-galactosyl-L-hydroxylysine
  3x4Hyp-3Hyp-5Hyl-COL11A2: with 3 x (2S,4R)-4-hydroxyproline, (2S,3S)-3-hydroxyproline, (2S,5R)-5-hydroxylysine
  3x4Hyp-3Hyp-GlcGalHyl-COL11A2: with 3 x (2S,4R)-4-hydroxyproline, (2S,3S)-3-hydroxyproline, O5-glucosylgalactosyl-L-hydroxylysine
  3x4Hyp-3Hyp-COL11A2: with 3 x (2S,4R)-4-hydroxyproline, (2S,3S)-3-hydroxyproline
  3x4Hyp-GalHyl-COL11A2: with 3 x (2S,4R)-4-hydroxyproline, O5-galactosyl-L-hydroxylysine
  3x4Hyp-5Hyl-COL11A2: with 3 x (2S,4R)-4-hydroxyproline, (2S,5R)-5-hydroxylysine
  3x4Hyp-GlcGalHyl-COL11A2: with 3 x (2S,4R)-4-hydroxyproline, O5-glucosylgalactosyl-L-hydroxylysine
  GalHyl-COL11A2: with O5-galactosyl-L-hydroxylysine
  5Hyl-COL11A2: with (2S,5R)-5-hydroxylysine
  GlcGalHyl-COL11A2: with O5-glucosylgalactosyl-L-hydroxylysine
  3x4Hyp-COL11A2: with 3 x (2S,4R)-4-hydroxyproline
  C-linked procollagen type XI trimer = complex of Alpha-1(XI) propeptides, Alpha-1(II) propeptides, Alpha-2(XI) propeptides
Evidence (PubMed): 1867713, 710450, 22001560, 710449, 171650
Follows, from another pathway: P4HB:4-Hyp collagen propeptides dissociates; Prolyl 3-hydroxylases:Fe2+:3,4-Hyp collagen propeptides dissociates; Lysyl hydroxylated collagen propeptides dissociate from Lysyl hydroxylases; COLGALT1,COLGALT2:Galactosyl-hydroxylysyl collagen propeptides dissociates; PLOD3:Fe2+ dimer:Galactosyl-hydroxylysyl collagen propeptides dissociates; PLOD3:Fe2+ dimer:Glucosyl-galactosyl-hydroxylysyl collagen propeptides dissociates
Leads on, in another pathway, to: Procollagen triple helix formation

(5) Association of procollagen type XIX
Equation: 3 Alpha-1(XIX) chains -> C-linked procollagen type XIX trimer
Takes place in: endoplasmic reticulum lumen
The C-terminal propeptide region is necessary for the association of the three alpha chains into a trimeric non-helical procollagen. Alignment determines the composition of the trimer, brings the individual chains into the correct register and initiates formation of the triple helix at the C-terminus, which then proceeds to the N-terminus in a zipper-like fashion (Engel & Prockop 1991). Most early refolding studies were performed with collagen type III which contains a disulfide linkage at the C-terminus of its triple helix (Bächinger et al. 1978, Bruckner et al. 1978) that acts as a permanent linker even after removal of the non-collagenous domains.
Mutations within the C-propeptides further suggest that they are crucial for the correct interaction of the three polypeptide chains and for subsequent correct folding (refs. in Boudko et al. 2011).
Where:
  Alpha-1(XIX) chains = any of 3x4Hyp-3Hyp-GalHyl-COL19A1, 3x4Hyp-3Hyp-5Hyl-COL19A1, 3x4Hyp-3Hyp-GlcGalHyl-COL19A1, 3x4Hyp-3Hyp-COL19A1, 3x4Hyp-GalHyl-COL19A1, 3x4Hyp-5Hyl-COL19A1, 3x4Hyp-GlcGalHyl-COL19A1, 3x4Hyp-COL19A1, GalHyl-COL19A1, 5Hyl-COL19A1, COL19A1, GlcGalHyl-COL19A1
  3x4Hyp-3Hyp-GalHyl-COL19A1: with 3 x (2S,4R)-4-hydroxyproline, (2S,3S)-3-hydroxyproline, O5-galactosyl-L-hydroxylysine
  3x4Hyp-3Hyp-5Hyl-COL19A1: with 3 x (2S,4R)-4-hydroxyproline, (2S,3S)-3-hydroxyproline, (2S,5R)-5-hydroxylysine
  3x4Hyp-3Hyp-GlcGalHyl-COL19A1: with 3 x (2S,4R)-4-hydroxyproline, (2S,3S)-3-hydroxyproline, O5-glucosylgalactosyl-L-hydroxylysine
  3x4Hyp-3Hyp-COL19A1: with 3 x (2S,4R)-4-hydroxyproline, (2S,3S)-3-hydroxyproline
  3x4Hyp-GalHyl-COL19A1: with 3 x (2S,4R)-4-hydroxyproline, O5-galactosyl-L-hydroxylysine
  3x4Hyp-5Hyl-COL19A1: with 3 x (2S,4R)-4-hydroxyproline, (2S,5R)-5-hydroxylysine
  3x4Hyp-GlcGalHyl-COL19A1: with 3 x (2S,4R)-4-hydroxyproline, O5-glucosylgalactosyl-L-hydroxylysine
  3x4Hyp-COL19A1: with 3 x (2S,4R)-4-hydroxyproline
  GalHyl-COL19A1: with O5-galactosyl-L-hydroxylysine
  5Hyl-COL19A1: with (2S,5R)-5-hydroxylysine
  GlcGalHyl-COL19A1: with O5-glucosylgalactosyl-L-hydroxylysine
  C-linked procollagen type XIX trimer = complex of 3 Alpha-1(XIX) chains
Evidence (PubMed): 1867713, 710450, 22001560, 710449, 171650
Follows, from another pathway: P4HB:4-Hyp collagen propeptides dissociates; Prolyl 3-hydroxylases:Fe2+:3,4-Hyp collagen propeptides dissociates; Lysyl hydroxylated collagen propeptides dissociate from Lysyl hydroxylases; COLGALT1,COLGALT2:Galactosyl-hydroxylysyl collagen propeptides dissociates; PLOD3:Fe2+ dimer:Galactosyl-hydroxylysyl collagen propeptides dissociates; PLOD3:Fe2+ dimer:Glucosyl-galactosyl-hydroxylysyl collagen propeptides dissociates
Leads on, in another pathway, to: Procollagen triple helix formation

(6) Association of procollagen type XVIII
Equation: 3 Alpha-1(XXVIII) chains -> C-linked procollagen type XXVIII trimer
Takes place in: endoplasmic reticulum lumen
The C-propeptides are essential for the association of three alpha chains into a trimeric non-helical procollagen. Alignment determines the composition of the trimer, brings the individual chains into the correct register and initiates formation of the triple helix at the C-terminus, which then proceeds to the N-terminus in a zipper-like fashion (Engel & Prockop 1991). Most early refolding studies were performed with collagen type III which contains a disulfide linkage at the C-terminus of its triple helix (Bächinger et al. 1978, Bruckner et al. 1978) that acts as a permanent linker even after removal of the non-collagenous domains.
Mutations within the C-propeptides further suggest that they are crucial for the correct interaction of the three polypeptide chains and for subsequent correct folding (refs. in Boudko et al. 2011).
Where:
  Alpha-1(XXVIII) chains = any of 3x4Hyp-3Hyp-GalHyl-COL28A1, 3x4Hyp-3Hyp-5Hyl-COL28A1, 3x4Hyp-3Hyp-GlcGalHyl-COL28A1, 3x4Hyp-3Hyp-COL28A1, 3x4Hyp-GalHyl-COL28A1, 3x4Hyp-5Hyl-COL28A1, 3x4Hyp-GlcGalHyl-COL28A1, 3x4Hyp-COL28A1, GalHyl-COL28A1, 5Hyl-COL28A1, COL28A1(24-1125), GlcGalHyl-COL28A1
  3x4Hyp-3Hyp-GalHyl-COL28A1: with 3 x (2S,4R)-4-hydroxyproline, (2S,3S)-3-hydroxyproline, O5-galactosyl-L-hydroxylysine
  3x4Hyp-3Hyp-5Hyl-COL28A1: with 3 x (2S,4R)-4-hydroxyproline, (2S,3S)-3-hydroxyproline, (2S,5R)-5-hydroxylysine
  3x4Hyp-3Hyp-GlcGalHyl-COL28A1: with 3 x (2S,4R)-4-hydroxyproline, (2S,3S)-3-hydroxyproline, O5-glucosylgalactosyl-L-hydroxylysine
  3x4Hyp-3Hyp-COL28A1: with 3 x (2S,4R)-4-hydroxyproline, (2S,3S)-3-hydroxyproline
  3x4Hyp-GalHyl-COL28A1: with 3 x (2S,4R)-4-hydroxyproline, O5-galactosyl-L-hydroxylysine
  3x4Hyp-5Hyl-COL28A1: with 3 x (2S,4R)-4-hydroxyproline, (2S,5R)-5-hydroxylysine
  3x4Hyp-GlcGalHyl-COL28A1: with 3 x (2S,4R)-4-hydroxyproline, O5-glucosylgalactosyl-L-hydroxylysine
  3x4Hyp-COL28A1: with 3 x (2S,4R)-4-hydroxyproline
  GalHyl-COL28A1: with O5-galactosyl-L-hydroxylysine
  5Hyl-COL28A1: with (2S,5R)-5-hydroxylysine
  GlcGalHyl-COL28A1: with O5-glucosylgalactosyl-L-hydroxylysine
  C-linked procollagen type XXVIII trimer = complex of 3 Alpha-1(XXVIII) chains
Evidence (PubMed): 1867713, 710450, 22001560, 710449, 171650
Follows, from another pathway: P4HB:4-Hyp collagen propeptides dissociates; Prolyl 3-hydroxylases:Fe2+:3,4-Hyp collagen propeptides dissociates; Lysyl hydroxylated collagen propeptides dissociate from Lysyl hydroxylases; COLGALT1,COLGALT2:Galactosyl-hydroxylysyl collagen propeptides dissociates; PLOD3:Fe2+ dimer:Galactosyl-hydroxylysyl collagen propeptides dissociates; PLOD3:Fe2+ dimer:Glucosyl-galactosyl-hydroxylysyl collagen propeptides dissociates
Leads on, in another pathway, to: Procollagen triple helix formation

(7) Association of procollagen type XXV
Equation: 3 Alpha-1(XXV) chains -> C-linked procollagen type XXV trimer
Takes place in: endoplasmic reticulum lumen
The C-terminal propeptide region is necessary for the initial association of the alpha chains into a trimeric non-helical procollagen. Alignment determines the composition of the trimer, brings the individual chains into the correct register and initiates formation of the triple helix at the C-terminus, which then proceeds to the N-terminus in a zipper-like fashion (Engel & Prockop 1991). Most early refolding studies were performed with collagen type III which contains a disulfide linkage at the C-terminus of its triple helix (Bächinger et al. 1978, Bruckner et al. 1978) that acts as a permanent linker even after removal of the non-collagenous domains.
Mutations within the C-propeptides further suggest that they are crucial for the correct interaction of the three polypeptide chains and for subsequent correct folding (refs. in Boudko et al. 2011).
Where:
  Alpha-1(XXV) chains = any of 3x4Hyp-3Hyp-GalHyl-COL25A1(1-654), 3x4Hyp-3Hyp-5Hyl-COL25A1(1-654), 3x4Hyp-3Hyp-GlcGalHyl-COL25A1(1-654), 3x4Hyp-3Hyp-COL25A1(1-654), 3x4Hyp-GalHyl-COL25A1(1-654), 3x4Hyp-5Hyl-COL25A1(1-654), 3x4Hyp-GlcGalHyl-COL25A1(1-654), 3x4Hyp-COL25A1(1-654), GalHyl-COL25A1(1-654), 5Hyl-COL25A1(1-654), COL26A1, GlcGalHyl-COL25A1(1-654)
  3x4Hyp-3Hyp-GalHyl-COL25A1(1-654): with 3 x (2S,4R)-4-hydroxyproline, (2S,3S)-3-hydroxyproline, O5-galactosyl-L-hydroxylysine
  3x4Hyp-3Hyp-5Hyl-COL25A1(1-654): with 3 x (2S,4R)-4-hydroxyproline, (2S,3S)-3-hydroxyproline, (2S,5R)-5-hydroxylysine
  3x4Hyp-3Hyp-GlcGalHyl-COL25A1(1-654): with 3 x (2S,4R)-4-hydroxyproline, (2S,3S)-3-hydroxyproline, O5-glucosylgalactosyl-L-hydroxylysine
  3x4Hyp-3Hyp-COL25A1(1-654): with 3 x (2S,4R)-4-hydroxyproline, (2S,3S)-3-hydroxyproline
  3x4Hyp-GalHyl-COL25A1(1-654): with 3 x (2S,4R)-4-hydroxyproline, O5-galactosyl-L-hydroxylysine
  3x4Hyp-5Hyl-COL25A1(1-654): with 3 x (2S,4R)-4-hydroxyproline, (2S,5R)-5-hydroxylysine
  3x4Hyp-GlcGalHyl-COL25A1(1-654): with 3 x (2S,4R)-4-hydroxyproline, O5-glucosylgalactosyl-L-hydroxylysine
  3x4Hyp-COL25A1(1-654): with 3 x (2S,4R)-4-hydroxyproline
  GalHyl-COL25A1(1-654): with O5-galactosyl-L-hydroxylysine
  5Hyl-COL25A1(1-654): with (2S,5R)-5-hydroxylysine
  GlcGalHyl-COL25A1(1-654): with O5-glucosylgalactosyl-L-hydroxylysine
  C-linked procollagen type XXV trimer = complex of 3 Alpha-1(XXV) chains
Evidence (PubMed): 1867713, 710450, 22001560, 710449, 171650
Follows, from another pathway: P4HB:4-Hyp collagen propeptides dissociates; Prolyl 3-hydroxylases:Fe2+:3,4-Hyp collagen propeptides dissociates; Lysyl hydroxylated collagen propeptides dissociate from Lysyl hydroxylases; COLGALT1,COLGALT2:Galactosyl-hydroxylysyl collagen propeptides dissociates; PLOD3:Fe2+ dimer:Galactosyl-hydroxylysyl collagen propeptides dissociates; PLOD3:Fe2+ dimer:Glucosyl-galactosyl-hydroxylysyl collagen propeptides dissociates
Leads on, in another pathway, to: Procollagen triple helix formation

(8) Association of procollagen type XIII
Equation: 3 Alpha-1(XIII) chains -> C-linked procollagen type XIII trimer
Takes place in: endoplasmic reticulum lumen
The propeptide C-terminal region is where three alpha chains initially bind forming a trimeric non-helical procollagen. Alignment determines the composition of the trimer, brings the individual chains into the correct register and initiates formation of the triple helix at the C-terminus, which then proceeds to the N-terminus in a zipper-like fashion (Engel & Prockop 1991). Most early refolding studies were performed with collagen type III which contains a disulfide linkage at the C-terminus of its triple helix (Bächinger et al. 1978, Bruckner et al. 1978) that acts as a permanent linker even after removal of the non-collagenous domains.
Mutations within the C-propeptides further suggest that they are crucial for the correct interaction of the three polypeptide chains and for subsequent correct folding (refs. in Boudko et al. 2011).
Where:
  Alpha-1(XIII) chains = any of 3x4Hyp-3Hyp-GalHyl-COL13A1, 3x4Hyp-3Hyp-5Hyl-COL13A1, 3x4Hyp-3Hyp-GlcGalHyl-COL13A1, 3x4Hyp-3Hyp-COL13A1, 3x4Hyp-GalHyl-COL13A1, 3x4Hyp-5Hyl-COL13A1, 3x4Hyp-GlcGalHyl-COL13A1, 3x4Hyp-COL13A1, GalHyl-COL13A1, 5Hyl-COL13A1, COL13A1, GlcGalHyl-COL13A1
  3x4Hyp-3Hyp-GalHyl-COL13A1: with 3 x (2S,4R)-4-hydroxyproline, (2S,3S)-3-hydroxyproline, O5-galactosyl-L-hydroxylysine
  3x4Hyp-3Hyp-5Hyl-COL13A1: with 3 x (2S,4R)-4-hydroxyproline, (2S,3S)-3-hydroxyproline, (2S,5R)-5-hydroxylysine
  3x4Hyp-3Hyp-GlcGalHyl-COL13A1: with 3 x (2S,4R)-4-hydroxyproline, (2S,3S)-3-hydroxyproline, O5-glucosylgalactosyl-L-hydroxylysine
  3x4Hyp-3Hyp-COL13A1: with 3 x (2S,4R)-4-hydroxyproline, (2S,3S)-3-hydroxyproline
  3x4Hyp-GalHyl-COL13A1: with 3 x (2S,4R)-4-hydroxyproline, O5-galactosyl-L-hydroxylysine
  3x4Hyp-5Hyl-COL13A1: with 3 x (2S,4R)-4-hydroxyproline, (2S,5R)-5-hydroxylysine
  3x4Hyp-GlcGalHyl-COL13A1: with 3 x (2S,4R)-4-hydroxyproline, O5-glucosylgalactosyl-L-hydroxylysine
  3x4Hyp-COL13A1: with 3 x (2S,4R)-4-hydroxyproline
  GalHyl-COL13A1: with O5-galactosyl-L-hydroxylysine
  5Hyl-COL13A1: with (2S,5R)-5-hydroxylysine
  GlcGalHyl-COL13A1: with O5-glucosylgalactosyl-L-hydroxylysine
  C-linked procollagen type XIII trimer = complex of 3 Alpha-1(XIII) chains
Evidence (PubMed): 1867713, 710450, 22001560, 710449, 171650
Follows, from another pathway: P4HB:4-Hyp collagen propeptides dissociates; Prolyl 3-hydroxylases:Fe2+:3,4-Hyp collagen propeptides dissociates; Lysyl hydroxylated collagen propeptides dissociate from Lysyl hydroxylases; COLGALT1,COLGALT2:Galactosyl-hydroxylysyl collagen propeptides dissociates; PLOD3:Fe2+ dimer:Galactosyl-hydroxylysyl collagen propeptides dissociates; PLOD3:Fe2+ dimer:Glucosyl-galactosyl-hydroxylysyl collagen propeptides dissociates
Leads on, in another pathway, to: Procollagen triple helix formation

(9) Association of procollagen type XV
Equation: 3 Alpha-1(XV) chains -> C-linked procollagen type XV trimer
Takes place in: endoplasmic reticulum lumen
The C-terminal propeptide region is required for association of the three alpha chains into a trimeric non-helical procollagen. Alignment determines the composition of the trimer, brings the individual chains into the correct register and initiates formation of the triple helix at the C-terminus, which then proceeds to the N-terminus in a zipper-like fashion (Engel & Prockop 1991). Most early refolding studies were performed with collagen type III which contains a disulfide linkage at the C-terminus of its triple helix (Bächinger et al. 1978, Bruckner et al. 1978) that acts as a permanent linker even after removal of the non-collagenous domains.
Mutations within the C-propeptides further suggest that they are crucial for the correct interaction of the three polypeptide chains and for subsequent correct folding (refs. in Boudko et al. 2011).
Where:
  Alpha-1(XV) chains = any of 3x4Hyp-3Hyp-GalHyl-COL15A1(28-1388), 3x4Hyp-3Hyp-5Hyl-COL15A1(28-1388), 3x4Hyp-3Hyp-GlcGalHyl-COL15A1(28-1388), 3x4Hyp-3Hyp-COL15A1(28-1388), 3x4Hyp-GalHyl-COL15A1(28-1388), 3x4Hyp-5Hyl-COL15A1(28-1388), 3x4Hyp-GlcGalHyl-COL15A1(28-1388), GalHyl-COL15A1(28-1388), 5Hyl-COL15A1(28-1388), COL15A1(28-1388), GlcGalHyl-COL15A1(28-1388), 3x4Hyp-COL15A1(28-1388)
  3x4Hyp-3Hyp-GalHyl-COL15A1(28-1388): with 3 x (2S,4R)-4-hydroxyproline, (2S,3S)-3-hydroxyproline, O5-galactosyl-L-hydroxylysine
  3x4Hyp-3Hyp-5Hyl-COL15A1(28-1388): with 3 x (2S,4R)-4-hydroxyproline, (2S,3S)-3-hydroxyproline, (2S,5R)-5-hydroxylysine
  3x4Hyp-3Hyp-GlcGalHyl-COL15A1(28-1388): with 3 x (2S,4R)-4-hydroxyproline, (2S,3S)-3-hydroxyproline, O5-glucosylgalactosyl-L-hydroxylysine
  3x4Hyp-3Hyp-COL15A1(28-1388): with 3 x (2S,4R)-4-hydroxyproline, (2S,3S)-3-hydroxyproline
  3x4Hyp-GalHyl-COL15A1(28-1388): with 3 x (2S,4R)-4-hydroxyproline, O5-galactosyl-L-hydroxylysine
  3x4Hyp-5Hyl-COL15A1(28-1388): with 3 x (2S,4R)-4-hydroxyproline, (2S,5R)-5-hydroxylysine
  3x4Hyp-GlcGalHyl-COL15A1(28-1388): with 3 x (2S,4R)-4-hydroxyproline, O5-glucosylgalactosyl-L-hydroxylysine
  GalHyl-COL15A1(28-1388): with O5-galactosyl-L-hydroxylysine
  5Hyl-COL15A1(28-1388): with (2S,5R)-5-hydroxylysine
  GlcGalHyl-COL15A1(28-1388): with O5-glucosylgalactosyl-L-hydroxylysine
  3x4Hyp-COL15A1(28-1388): with 3 x (2S,4R)-4-hydroxyproline
  C-linked procollagen type XV trimer = complex of 3 Alpha-1(XV) chains
Evidence (PubMed): 1867713, 710450, 22001560, 710449, 171650
Follows, from another pathway: P4HB:4-Hyp collagen propeptides dissociates; Prolyl 3-hydroxylases:Fe2+:3,4-Hyp collagen propeptides dissociates; Lysyl hydroxylated collagen propeptides dissociate from Lysyl hydroxylases; COLGALT1,COLGALT2:Galactosyl-hydroxylysyl collagen propeptides dissociates; PLOD3:Fe2+ dimer:Galactosyl-hydroxylysyl collagen propeptides dissociates; PLOD3:Fe2+ dimer:Glucosyl-galactosyl-hydroxylysyl collagen propeptides dissociates
Leads on, in another pathway, to: Procollagen triple helix formation

(10) Association of procollagen type X
Equation: 3 Alpha-1(X) chains -> C-linked procollagen type X trimer
Takes place in: endoplasmic reticulum lumen
The propeptide C-terminal region is required for association of three alpha chains into a trimeric non-helical procollagen. Alignment determines the composition of the trimer, brings the individual chains into the correct register and initiates formation of the triple helix at the C-terminus, which then proceeds to the N-terminus in a zipper-like fashion (Engel & Prockop 1991). Most early refolding studies were performed with collagen type III which contains a disulfide linkage at the C-terminus of its triple helix (Bächinger et al. 1978, Bruckner et al. 1978) that acts as a permanent linker even after removal of the non-collagenous domains.
Mutations within the C-propeptides further suggest that they are crucial for the correct interaction of the three polypeptide chains and for subsequent correct folding (refs. in Boudko et al. 2011).
Where:
  Alpha-1(X) chains = any of 3x4Hyp-3Hyp-GalHyl-COL10A1, 3x4Hyp-3Hyp-5Hyl-COL10A1, 3x4Hyp-3Hyp-GlcGalHyl-COL10A1, 3x4Hyp-3Hyp-COL10A1, 3x4Hyp-GalHyl-COL10A1, 3x4Hyp-5Hyl-COL10A1, 3x4Hyp-GlcGalHyl-COL10A1, 3x4Hyp-COL10A1, GalHyl-COL10A1, 5Hyl-COL10A1, COL10A1, GlcGalHyl-COL10A1
  3x4Hyp-3Hyp-GalHyl-COL10A1: with 3 x (2S,4R)-4-hydroxyproline, (2S,3S)-3-hydroxyproline, O5-galactosyl-L-hydroxylysine
  3x4Hyp-3Hyp-5Hyl-COL10A1: with 3 x (2S,4R)-4-hydroxyproline, (2S,3S)-3-hydroxyproline, (2S,5R)-5-hydroxylysine
  3x4Hyp-3Hyp-GlcGalHyl-COL10A1: with 3 x (2S,4R)-4-hydroxyproline, (2S,3S)-3-hydroxyproline, O5-glucosylgalactosyl-L-hydroxylysine
  3x4Hyp-3Hyp-COL10A1: with 3 x (2S,4R)-4-hydroxyproline, (2S,3S)-3-hydroxyproline
  3x4Hyp-GalHyl-COL10A1: with 3 x (2S,4R)-4-hydroxyproline, O5-galactosyl-L-hydroxylysine
  3x4Hyp-5Hyl-COL10A1: with 3 x (2S,4R)-4-hydroxyproline, (2S,5R)-5-hydroxylysine
  3x4Hyp-GlcGalHyl-COL10A1: with 3 x (2S,4R)-4-hydroxyproline, O5-glucosylgalactosyl-L-hydroxylysine
  3x4Hyp-COL10A1: with 3 x (2S,4R)-4-hydroxyproline
  GalHyl-COL10A1: with O5-galactosyl-L-hydroxylysine
  5Hyl-COL10A1: with (2S,5R)-5-hydroxylysine
  GlcGalHyl-COL10A1: with O5-glucosylgalactosyl-L-hydroxylysine
  C-linked procollagen type X trimer = complex of 3 Alpha-1(X) chains
Evidence (PubMed): 1867713, 710450, 22001560, 710449, 171650
Follows, from another pathway: P4HB:4-Hyp collagen propeptides dissociates; Prolyl 3-hydroxylases:Fe2+:3,4-Hyp collagen propeptides dissociates; Lysyl hydroxylated collagen propeptides dissociate from Lysyl hydroxylases; COLGALT1,COLGALT2:Galactosyl-hydroxylysyl collagen propeptides dissociates; PLOD3:Fe2+ dimer:Galactosyl-hydroxylysyl collagen propeptides dissociates; PLOD3:Fe2+ dimer:Glucosyl-galactosyl-hydroxylysyl collagen propeptides dissociates
Leads on, in another pathway, to: Procollagen triple helix formation

(11) Association of procollagen type I
Equation: Alpha-2(I) propeptides + 2 Alpha-1(I) propeptides -> C-linked procollagen type I trimer
Takes place in: endoplasmic reticulum lumen
The C-propeptides are essential for the association of three alpha chains into a trimeric non-helical procollagen. Alignment determines the composition of the trimer, brings the individual chains into the correct register and initiates formation of the triple helix at the C-terminus, which then proceeds to the N-terminus in a zipper-like fashion (Engel & Prockop 1991). Most early refolding studies were performed with collagen type III which contains a disulfide linkage at the C-terminus of its triple helix (Bächinger et al. 1978, Bruckner et al. 1978) that acts as a permanent linker even after removal of the non-collagenous domains.
Mutations within the C-propeptides further suggest that they are crucial for the correct interaction of the three polypeptide chains and for subsequent correct folding (refs. in Boudko et al. 2011).
Where:
  Alpha-2(I) propeptides = any of 3x4Hyp-3Hyp-GalHyl-COL1A2(23-1366), 3x4Hyp-3Hyp-5Hyl-COL1A2(23-1366), 3x4Hyp-3Hyp-GlcGalHyl-COL1A2(23-1366), 3x4Hyp-3Hyp-COL1A2(23-1366), 3x4Hyp-GalHyl-COL1A2(23-1366), 3x4Hyp-5Hyl-COL1A2(23-1366), 3x4Hyp-GlcGalHyl-COL1A2(23-1366), 3x4Hyp-COL1A2(25-1366), GalHyl-COL1A2(23-1366), 5Hyl-COL1A2(23-1366), COL1A2(23-1366), GlcGalHyl-COL1A2(23-1366)
  3x4Hyp-3Hyp-GalHyl-COL1A2(23-1366): with 3 x (2S,4R)-4-hydroxyproline, (2S,3S)-3-hydroxyproline, O5-galactosyl-L-hydroxylysine
  3x4Hyp-3Hyp-5Hyl-COL1A2(23-1366): with 3 x (2S,4R)-4-hydroxyproline, (2S,3S)-3-hydroxyproline, (2S,5R)-5-hydroxylysine
  3x4Hyp-3Hyp-GlcGalHyl-COL1A2(23-1366): with 3 x (2S,4R)-4-hydroxyproline, (2S,3S)-3-hydroxyproline, O5-glucosylgalactosyl-L-hydroxylysine
  3x4Hyp-3Hyp-COL1A2(23-1366): with 3 x (2S,4R)-4-hydroxyproline, (2S,3S)-3-hydroxyproline
  3x4Hyp-GalHyl-COL1A2(23-1366): with 3 x (2S,4R)-4-hydroxyproline, O5-galactosyl-L-hydroxylysine
  3x4Hyp-5Hyl-COL1A2(23-1366): with 3 x (2S,4R)-4-hydroxyproline, (2S,5R)-5-hydroxylysine
  3x4Hyp-GlcGalHyl-COL1A2(23-1366): with 3 x (2S,4R)-4-hydroxyproline, O5-glucosylgalactosyl-L-hydroxylysine
  3x4Hyp-COL1A2(25-1366): with 3 x (2S,4R)-4-hydroxyproline
  GalHyl-COL1A2(23-1366): with O5-galactosyl-L-hydroxylysine
  5Hyl-COL1A2(23-1366): with (2S,5R)-5-hydroxylysine
  GlcGalHyl-COL1A2(23-1366): with O5-glucosylgalactosyl-L-hydroxylysine
  Alpha-1(I) propeptides = any of COL1A1(23-1464), 3x4Hyp-COL1A1(23-1464), 3x4Hyp-3Hyp-COL1A1(23-1464), 5Hyl-COL1A1(23-1464), 3x4Hyp-5Hyl-COL1A1(23-1464), 3x4Hyp-GalHyl-COL1A1(23-1464), 3x4Hyp-GlcGalHyl-COL1A1(23-1464), 3x4Hyp-3Hyp-5Hyl-COL1A1(23-1464), 3x4Hyp-3Hyp-GalHyl-COL1A1(23-1464), 3x4Hyp-3Hyp-GlcGalHyl-COL1A1(23-1464), GalHyl-COL1A1(23-1464), GlcGalHyl-COL1A1(23-1464)
  3x4Hyp-COL1A1(23-1464): with 3 x (2S,4R)-4-hydroxyproline
  3x4Hyp-3Hyp-COL1A1(23-1464): with 3 x (2S,4R)-4-hydroxyproline, (2S,3S)-3-hydroxyproline
  5Hyl-COL1A1(23-1464): with (2S,5R)-5-hydroxylysine
  3x4Hyp-5Hyl-COL1A1(23-1464): with 3 x (2S,4R)-4-hydroxyproline, (2S,5R)-5-hydroxylysine
  3x4Hyp-GalHyl-COL1A1(23-1464): with 3 x (2S,4R)-4-hydroxyproline, O5-galactosyl-L-hydroxylysine
  3x4Hyp-GlcGalHyl-COL1A1(23-1464): with 3 x (2S,4R)-4-hydroxyproline, O5-glucosylgalactosyl-L-hydroxylysine
  3x4Hyp-3Hyp-5Hyl-COL1A1(23-1464): with 3 x (2S,4R)-4-hydroxyproline, (2S,3S)-3-hydroxyproline, (2S,5R)-5-hydroxylysine
  3x4Hyp-3Hyp-GalHyl-COL1A1(23-1464): with 3 x (2S,4R)-4-hydroxyproline, (2S,3S)-3-hydroxyproline, O5-galactosyl-L-hydroxylysine
  3x4Hyp-3Hyp-GlcGalHyl-COL1A1(23-1464): with 3 x (2S,4R)-4-hydroxyproline, (2S,3S)-3-hydroxyproline, O5-glucosylgalactosyl-L-hydroxylysine
  GalHyl-COL1A1(23-1464): with O5-galactosyl-L-hydroxylysine
  GlcGalHyl-COL1A1(23-1464): with O5-glucosylgalactosyl-L-hydroxylysine
  C-linked procollagen type I trimer = complex of Alpha-2(I) propeptides, 2 Alpha-1(I) propeptides
Evidence (PubMed): 1867713, 710450, 22001560, 710449, 171650
Follows, from another pathway: P4HB:4-Hyp collagen propeptides dissociates; Prolyl 3-hydroxylases:Fe2+:3,4-Hyp collagen propeptides dissociates; Lysyl hydroxylated collagen propeptides dissociate from Lysyl hydroxylases; COLGALT1,COLGALT2:Galactosyl-hydroxylysyl collagen propeptides dissociates; PLOD3:Fe2+ dimer:Galactosyl-hydroxylysyl collagen propeptides dissociates; PLOD3:Fe2+ dimer:Glucosyl-galactosyl-hydroxylysyl collagen propeptides dissociates; COL1A2 gene expression is stimulated by p-2S-SMAD3:p-2S-SMAD3:SMAD4
Leads on, in another pathway, to: Procollagen triple helix formation

(12) Association of procollagen type VII
Equation: 3 Alpha-1(VII) chains -> C-linked procollagen type VII trimer
Takes place in: endoplasmic reticulum lumen
The C-terminal region of the propeptide is essential for the association of three alpha chains into a trimeric non-helical procollagen. Alignment determines the composition of the trimer, brings the individual chains into the correct register and initiates formation of a triple helix at the C-terminus, which then proceeds to the N-terminus in a zipper-like fashion (Engel & Prockop 1991). Most early refolding studies were performed with collagen type III which contains a disulfide linkage at the C-terminus of its triple helix (Bächinger et al. 1978, Bruckner et al. 1978) that acts as a permanent linker even after removal of the non-collagenous domains.
Mutations within the C-propeptides further suggest that they are crucial for the correct interaction of the three polypeptide chains and for subsequent correct folding (refs. in Boudko et al. 2011).
Where:
  Alpha-1(VII) chains = any of 3x4Hyp-3Hyp-GalHyl-COL7A1, 3x4Hyp-3Hyp-5Hyl-COL7A1, 3x4Hyp-3Hyp-GlcGalHyl-COL7A1, 3x4Hyp-3Hyp-COL7A1, 3x4Hyp-GalHyl-COL7A1, 3x4Hyp-5Hyl-COL7A1, 3x4Hyp-GlcGalHyl-COL7A1, 3x4Hyp-COL7A1, GalHyl-COL7A1, 5Hyl-COL7A1, COL7A1, GlcGalHyl-COL7A1
  3x4Hyp-3Hyp-GalHyl-COL7A1: with 3 x (2S,4R)-4-hydroxyproline, (2S,3S)-3-hydroxyproline, O5-galactosyl-L-hydroxylysine
  3x4Hyp-3Hyp-5Hyl-COL7A1: with 3 x (2S,4R)-4-hydroxyproline, (2S,3S)-3-hydroxyproline, (2S,5R)-5-hydroxylysine
  3x4Hyp-3Hyp-GlcGalHyl-COL7A1: with 3 x (2S,4R)-4-hydroxyproline, (2S,3S)-3-hydroxyproline, O5-glucosylgalactosyl-L-hydroxylysine
  3x4Hyp-3Hyp-COL7A1: with 3 x (2S,4R)-4-hydroxyproline, (2S,3S)-3-hydroxyproline
  3x4Hyp-GalHyl-COL7A1: with 3 x (2S,4R)-4-hydroxyproline, O5-galactosyl-L-hydroxylysine
  3x4Hyp-5Hyl-COL7A1: with 3 x (2S,4R)-4-hydroxyproline, (2S,5R)-5-hydroxylysine
  3x4Hyp-GlcGalHyl-COL7A1: with 3 x (2S,4R)-4-hydroxyproline, O5-glucosylgalactosyl-L-hydroxylysine
  3x4Hyp-COL7A1: with 3 x (2S,4R)-4-hydroxyproline
  GalHyl-COL7A1: with O5-galactosyl-L-hydroxylysine
  5Hyl-COL7A1: with (2S,5R)-5-hydroxylysine
  GlcGalHyl-COL7A1: with O5-glucosylgalactosyl-L-hydroxylysine
  C-linked procollagen type VII trimer = complex of 3 Alpha-1(VII) chains
Evidence (PubMed): 1867713, 710450, 22001560, 710449, 171650
Follows, from another pathway: P4HB:4-Hyp collagen propeptides dissociates; Prolyl 3-hydroxylases:Fe2+:3,4-Hyp collagen propeptides dissociates; Lysyl hydroxylated collagen propeptides dissociate from Lysyl hydroxylases; COLGALT1,COLGALT2:Galactosyl-hydroxylysyl collagen propeptides dissociates; PLOD3:Fe2+ dimer:Galactosyl-hydroxylysyl collagen propeptides dissociates; PLOD3:Fe2+ dimer:Glucosyl-galactosyl-hydroxylysyl collagen propeptides dissociates
Leads on, in another pathway, to: Procollagen triple helix formation

(13) Association of procollagen type II
Equation: 3 Alpha-1(II) propeptides -> C-linked procollagen type II trimer
Takes place in: endoplasmic reticulum lumen
The propeptide C-terminal region is essential for the association of three alpha chains into a trimeric non-helical procollagen. Alignment determines the composition of the trimer, brings the individual chains into the correct register and initiates formation of the triple helix at the C-terminus, which then proceeds to the N-terminus in a zipper-like fashion (Engel & Prockop 1991). Most early refolding studies were performed with collagen type III which contains a disulfide linkage at the C-terminus of its triple helix (Bächinger et al. 1978, Bruckner et al. 1978) that acts as a permanent linker even after removal of the non-collagenous domains.
Mutations within the C-propeptides further suggest that they are crucial for the correct interaction of the three polypeptide chains and for subsequent correct folding (refs. in Boudko et al. 2011).
Where:
  C-linked procollagen type II trimer = complex of 3 Alpha-1(II) propeptides
Evidence (PubMed): 1867713, 710450, 22001560, 710449, 171650
Follows, from another pathway: P4HB:4-Hyp collagen propeptides dissociates; Prolyl 3-hydroxylases:Fe2+:3,4-Hyp collagen propeptides dissociates; Lysyl hydroxylated collagen propeptides dissociate from Lysyl hydroxylases; COLGALT1,COLGALT2:Galactosyl-hydroxylysyl collagen propeptides dissociates; PLOD3:Fe2+ dimer:Galactosyl-hydroxylysyl collagen propeptides dissociates; PLOD3:Fe2+ dimer:Glucosyl-galactosyl-hydroxylysyl collagen propeptides dissociates
Leads on, in another pathway, to: Procollagen triple helix formation

These steps make up the pathway: Collagen chain trimerization
Reactome R-HSA-8948216; GO: collagen fibril organization (GO:0030199)